Network analysis of genes associated with cell death as determined by Ingenuity® pathway analysis (Qiagen GmbH, Hilden, Germany) in lidocaine-unexposed (A), lidocaine-exposed (B), dibucaine-unexposed (C), and dibucaine-exposed (D) zoea larvae
Acute toxicity of local anesthetics used for humans and other animals in the larvae of marine crustacean, red-clawed crab Chiromantes
haematocheir. Atsushi NISHIKAWA, et al. J Vet Med Sci. 2025 Sep 11;87(11). PMC12604965, F4

Network analysis of genes associated with cell death as determined by Ingenuity® pathway analysis (Qiagen GmbH, Hilden, Germany) in lidocaine-unexposed (A), lidocaine-exposed (B), dibucaine-unexposed (C), and dibucaine-exposed (D) zoea larvae. The genes induced during cell death are listed in Table 6

Possible Homo sapiens genes, matched automatically to the figure's text: TP53, SMPD4, SLC2A3, BIRC7, CEBPE, ATG5, CFTR, SCARB2, POR, PPARG, NFKBIA, CLIC3, CTSD, FASN, SLC7A5, RAB7A, ITGAE
